GDPD2, glycerophosphodiester phosphodiesterase domain containing 2 (Homo sapiens)
============================================================

Lipid-related gene in the LIPID MAPS Proteome Database (LMP003184). Gene ID 54857. UniProt Q9HCC8.

Synonyms: GDE3; OBDPF
Alternate names: glycerophosphoinositol inositolphosphodiesterase GDPD2; glycerophosphodiester phosphodiesterase 3; osteoblast differentiation promoting factor; glycerophosphodiester phosphodiesterase domain-containing protein 2
Map Location: Xq13.1
EC Number: 3.1.4.43
Summary: This gene encodes a member of the glycerophosphodiester phosphodiesterase enzyme family. The encoded protein hydrolyzes glycerophosphoinositol to produce inositol 1-phosphate and glycerol. This protein may have a role in osteoblast differentiation and growth. Alternate splicing results in multiple transcript variants. [provided by RefSeq, Jan 2010]
Catalytic Activity: 1-(sn-glycero-3-phospho)-1D-myo-inositol + H(2)O = glycerol + 1D-myo-inositol 1-phosphate.
Cofactor: Name=Ca(2+); Xref=ChEBI
Function: Has glycerophosphoinositol inositolphosphodiesterase activity and specifically hydrolyzes glycerophosphoinositol, with no activity for other substrates such as glycerophosphoinositol 4- phosphate, glycerophosphocholine, glycerophosphoethanolamine, and glycerophosphoserine. Accelerates the program of osteoblast differentiation and growth. May play a role in remodeling of the actin cytoskeleton (By similarity).
Similarity: Belongs to the glycerophosphoryl diester phosphodiesterase family.
Similarity: Contains 1 GP-PDE domain.
Subcellular Location: Cell membrane; Multi-pass membrane protein. Cytoplasm. Cytoplasm, cytoskeleton . Note=Colocalizes with the actin cytoskeleton.
GO function: glycerophosphodiester phosphodiesterase activity (IEA); glycerophosphoinositol inositolphosphodiesterase activity (IEA); metal ion binding (IEA)
GO process: glycerol metabolic process (IEA); lipid metabolic process (IEA)
GO component: cytoplasm (IEA); cytoskeleton (IEA); integral component of membrane (IEA); plasma membrane (IEA)
Domains: Glycerophosphoryl diester phosphodiesterase; PLC-like phosphodiesterase, TIM beta/alpha-barrel domain